IFNGR2: pathway-derived functional interactions
Reactome functional interaction network. Organism: Homo sapiens.

IFNGR2 acts on [activation, catalysis] MAPK1, MAPK3.
IFNGR2 acts on [activation] YBX1.
IFNGR2 acts on and is acted on by [catalysis, same complex, shared input] IFNG, IFNGR1, JAK1, JAK2.
IFNGR2 is acted on by [catalysis, same reaction] PTPN6.
IFNGR2 is acted on by [catalysis] CAMK2A, CAMK2B, CAMK2D, CAMK2G, PRKCD, PTPN1, PTPN11.
IFNGR2 is functionally linked, without direction, to [same complex, same reaction, shared input] SOCS1, SOCS3.
IFNGR2 is functionally linked, without direction, to [same complex, shared input] RAF1, STAT1.